Interleukin-1 receptor-associated kinase 1 (IRAK1, UniProt P51617)

Organism: Homo sapiens
EC: 2.7.11.1

Regulation
Interleukin-1 receptor-associated kinase 4 activates (+) Interleukin-1 receptor-associated kinase 1
Interleukin-1 receptor-associated kinase 1 activates (+) TNF receptor-associated factor 6

Function
Serine/threonine-protein kinase that plays a critical role in initiating innate immune response against foreign pathogens. Involved in Toll-like receptor (TLR) and IL-1R signaling pathways. Is rapidly recruited by MYD88 to the receptor-signaling complex upon TLR activation. Association with MYD88 leads to IRAK1 phosphorylation by IRAK4 and subsequent autophosphorylation and kinase activation. Phosphorylates E3 ubiquitin ligases Pellino proteins (PELI1, PELI2 and PELI3) to promote pellino-mediated polyubiquitination of IRAK1. Then, the ubiquitin-binding domain of IKBKG/NEMO binds to polyubiquitinated IRAK1 bringing together the IRAK1-MAP3K7/TAK1-TRAF6 complex and the NEMO-IKKA-IKKB complex. In turn, MAP3K7/TAK1 activates IKKs (CHUK/IKKA and IKBKB/IKKB) leading to NF-kappa-B nuclear translocation and activation. Alternatively, phosphorylates TIRAP to promote its ubiquitination and subsequent degradation. Phosphorylates the interferon regulatory factor 7 (IRF7) to induce its activation and translocation to the nucleus, resulting in transcriptional activation of type I IFN genes, which drive the cell in an antiviral state. When sumoylated, translocates to the nucleus and phosphorylates STAT3.